Coa3 (MGI:MGI:1098757)
Organism: Mus musculus
Type: Gene Ontology causal activity model

Annotated activities:
- Coa3 has no recorded molecular function [GO_REF:0000015]
Other statements:
- Coa3 (located in mitochondrion (part of brain)) [PMID 14651853]
- Coa3 (located in mitochondrion (part of heart)) [PMID 14651853]
- Coa3 (located in mitochondrion (part of liver)) [PMID 14651853]
- Coa3 (located in mitochondrion (part of metanephros)) [PMID 14651853]